Hayer2005_AMPAR_traff_model0 (BioModels MODEL9086207764) (part 7 of 7)

Publication: PMID 16110334

316. PP1_PSD_slash_PP1_minus_active_PSD_slash_PP1_sbo_14_sbc__2: PP1_PSD_slash_PP1_minus_active_PSD_slash_PP1_sbo_14_sbc__slash_PP1_sbo_14_sbc__cplx [geometry_sbo_1_sbc_] => AMPAR_memb_slash_A_B831_star_ [geometry_sbo_1_sbc_] + PP1_PSD_slash_PP1_minus_active_PSD [geometry_sbo_1_sbc_]
   rate = k3 * PP1_PSD_slash_PP1_minus_active_PSD_slash_PP1_sbo_14_sbc__slash_PP1_sbo_14_sbc__cplx
   with k3 = 1.7e-18 litre second^-1
317. PP1_PSD_slash_PP1_minus_active_PSD_slash_PP1_sbo_15_sbc__1: AMPAR_memb_slash_A845_star__B831_star_ [geometry_sbo_1_sbc_] + PP1_PSD_slash_PP1_minus_active_PSD [geometry_sbo_1_sbc_] <=> PP1_PSD_slash_PP1_minus_active_PSD_slash_PP1_sbo_15_sbc__slash_PP1_sbo_15_sbc__cplx [geometry_sbo_1_sbc_]
   rate = k1 * AMPAR_memb_slash_A845_star__B831_star_ * PP1_PSD_slash_PP1_minus_active_PSD - k2 * PP1_PSD_slash_PP1_minus_active_PSD_slash_PP1_sbo_15_sbc__slash_PP1_sbo_15_sbc__cplx
   with k1 = 8.7498e-18 litre^2 10^-6 mole^-1 second^-1, k2 = 6.8e-18 litre second^-1
318. PP1_PSD_slash_PP1_minus_active_PSD_slash_PP1_sbo_15_sbc__2: PP1_PSD_slash_PP1_minus_active_PSD_slash_PP1_sbo_15_sbc__slash_PP1_sbo_15_sbc__cplx [geometry_sbo_1_sbc_] => AMPAR_memb_slash_A_B831_star_ [geometry_sbo_1_sbc_] + PP1_PSD_slash_PP1_minus_active_PSD [geometry_sbo_1_sbc_]
   rate = k3 * PP1_PSD_slash_PP1_minus_active_PSD_slash_PP1_sbo_15_sbc__slash_PP1_sbo_15_sbc__cplx
   with k3 = 1.7e-18 litre second^-1
319. PP1_PSD_slash_PP1_minus_active_PSD_slash_PP1_sbo_16_sbc__1: AMPAR_memb_slash_A835_star_845_star__B835_star_845_star_ [geometry_sbo_1_sbc_] + PP1_PSD_slash_PP1_minus_active_PSD [geometry_sbo_1_sbc_] <=> PP1_PSD_slash_PP1_minus_active_PSD_slash_PP1_sbo_16_sbc__slash_PP1_sbo_16_sbc__cplx [geometry_sbo_1_sbc_]
   rate = k1 * AMPAR_memb_slash_A835_star_845_star__B835_star_845_star_ * PP1_PSD_slash_PP1_minus_active_PSD - k2 * PP1_PSD_slash_PP1_minus_active_PSD_slash_PP1_sbo_16_sbc__slash_PP1_sbo_16_sbc__cplx
   with k1 = 8.7498e-18 litre^2 10^-6 mole^-1 second^-1, k2 = 6.8e-18 litre second^-1
320. PP1_PSD_slash_PP1_minus_active_PSD_slash_PP1_sbo_16_sbc__2: PP1_PSD_slash_PP1_minus_active_PSD_slash_PP1_sbo_16_sbc__slash_PP1_sbo_16_sbc__cplx [geometry_sbo_1_sbc_] => AMPAR_memb_slash_A831_star__B831_star_845_star_ [geometry_sbo_1_sbc_] + PP1_PSD_slash_PP1_minus_active_PSD [geometry_sbo_1_sbc_]
   rate = k3 * PP1_PSD_slash_PP1_minus_active_PSD_slash_PP1_sbo_16_sbc__slash_PP1_sbo_16_sbc__cplx
   with k3 = 1.7e-18 litre second^-1
321. PP1_PSD_slash_PP1_minus_active_PSD_slash_PP1_sbo_17_sbc__1: AMPAR_memb_slash_A835_star_845_star__B835_star_845_star_ [geometry_sbo_1_sbc_] + PP1_PSD_slash_PP1_minus_active_PSD [geometry_sbo_1_sbc_] <=> PP1_PSD_slash_PP1_minus_active_PSD_slash_PP1_sbo_17_sbc__slash_PP1_sbo_17_sbc__cplx [geometry_sbo_1_sbc_]
   rate = k1 * AMPAR_memb_slash_A835_star_845_star__B835_star_845_star_ * PP1_PSD_slash_PP1_minus_active_PSD - k2 * PP1_PSD_slash_PP1_minus_active_PSD_slash_PP1_sbo_17_sbc__slash_PP1_sbo_17_sbc__cplx
   with k1 = 8.7498e-18 litre^2 10^-6 mole^-1 second^-1, k2 = 6.8e-18 litre second^-1
322. PP1_PSD_slash_PP1_minus_active_PSD_slash_PP1_sbo_17_sbc__2: PP1_PSD_slash_PP1_minus_active_PSD_slash_PP1_sbo_17_sbc__slash_PP1_sbo_17_sbc__cplx [geometry_sbo_1_sbc_] => AMPAR_memb_slash_A831_star_845_star__B831_star_ [geometry_sbo_1_sbc_] + PP1_PSD_slash_PP1_minus_active_PSD [geometry_sbo_1_sbc_]
   rate = k3 * PP1_PSD_slash_PP1_minus_active_PSD_slash_PP1_sbo_17_sbc__slash_PP1_sbo_17_sbc__cplx
   with k3 = 1.7e-18 litre second^-1
323. PP1_PSD_slash_PP1_minus_active_PSD_slash_PP1_sbo_18_sbc__1: AMPAR_memb_slash_A831_star__B831_star_845_star_ [geometry_sbo_1_sbc_] + PP1_PSD_slash_PP1_minus_active_PSD [geometry_sbo_1_sbc_] <=> PP1_PSD_slash_PP1_minus_active_PSD_slash_PP1_sbo_18_sbc__slash_PP1_sbo_18_sbc__cplx [geometry_sbo_1_sbc_]
   rate = k1 * AMPAR_memb_slash_A831_star__B831_star_845_star_ * PP1_PSD_slash_PP1_minus_active_PSD - k2 * PP1_PSD_slash_PP1_minus_active_PSD_slash_PP1_sbo_18_sbc__slash_PP1_sbo_18_sbc__cplx
   with k1 = 8.7498e-18 litre^2 10^-6 mole^-1 second^-1, k2 = 6.8e-18 litre second^-1
324. PP1_PSD_slash_PP1_minus_active_PSD_slash_PP1_sbo_18_sbc__2: PP1_PSD_slash_PP1_minus_active_PSD_slash_PP1_sbo_18_sbc__slash_PP1_sbo_18_sbc__cplx [geometry_sbo_1_sbc_] => AMPAR_memb_slash_A831_star__B831_star_ [geometry_sbo_1_sbc_] + PP1_PSD_slash_PP1_minus_active_PSD [geometry_sbo_1_sbc_]
   rate = k3 * PP1_PSD_slash_PP1_minus_active_PSD_slash_PP1_sbo_18_sbc__slash_PP1_sbo_18_sbc__cplx
   with k3 = 1.7e-18 litre second^-1
325. PP1_PSD_slash_PP1_minus_active_PSD_slash_PP1_sbo_19_sbc__1: AMPAR_memb_slash_A831_star_845_star__B831_star_ [geometry_sbo_1_sbc_] + PP1_PSD_slash_PP1_minus_active_PSD [geometry_sbo_1_sbc_] <=> PP1_PSD_slash_PP1_minus_active_PSD_slash_PP1_sbo_19_sbc__slash_PP1_sbo_19_sbc__cplx [geometry_sbo_1_sbc_]
   rate = k1 * AMPAR_memb_slash_A831_star_845_star__B831_star_ * PP1_PSD_slash_PP1_minus_active_PSD - k2 * PP1_PSD_slash_PP1_minus_active_PSD_slash_PP1_sbo_19_sbc__slash_PP1_sbo_19_sbc__cplx
   with k1 = 8.7498e-18 litre^2 10^-6 mole^-1 second^-1, k2 = 6.8e-18 litre second^-1
326. PP1_PSD_slash_PP1_minus_active_PSD_slash_PP1_sbo_19_sbc__2: PP1_PSD_slash_PP1_minus_active_PSD_slash_PP1_sbo_19_sbc__slash_PP1_sbo_19_sbc__cplx [geometry_sbo_1_sbc_] => AMPAR_memb_slash_A831_star__B831_star_ [geometry_sbo_1_sbc_] + PP1_PSD_slash_PP1_minus_active_PSD [geometry_sbo_1_sbc_]
   rate = k3 * PP1_PSD_slash_PP1_minus_active_PSD_slash_PP1_sbo_19_sbc__slash_PP1_sbo_19_sbc__cplx
   with k3 = 1.7e-18 litre second^-1
327. PP1_PSD_slash_PP1_minus_active_PSD_slash_PP1_sbo_20_sbc__1: AMPAR_memb_slash_A_B831_star_845_star_ [geometry_sbo_1_sbc_] + PP1_PSD_slash_PP1_minus_active_PSD [geometry_sbo_1_sbc_] <=> PP1_PSD_slash_PP1_minus_active_PSD_slash_PP1_sbo_20_sbc__slash_PP1_sbo_20_sbc__cplx [geometry_sbo_1_sbc_]
   rate = k1 * AMPAR_memb_slash_A_B831_star_845_star_ * PP1_PSD_slash_PP1_minus_active_PSD - k2 * PP1_PSD_slash_PP1_minus_active_PSD_slash_PP1_sbo_20_sbc__slash_PP1_sbo_20_sbc__cplx
   with k1 = 8.7498e-18 litre^2 10^-6 mole^-1 second^-1, k2 = 1.4e-17 litre second^-1
328. PP1_PSD_slash_PP1_minus_active_PSD_slash_PP1_sbo_20_sbc__2: PP1_PSD_slash_PP1_minus_active_PSD_slash_PP1_sbo_20_sbc__slash_PP1_sbo_20_sbc__cplx [geometry_sbo_1_sbc_] => AMPAR_memb_slash_A_B845_star_ [geometry_sbo_1_sbc_] + PP1_PSD_slash_PP1_minus_active_PSD [geometry_sbo_1_sbc_]
   rate = k3 * PP1_PSD_slash_PP1_minus_active_PSD_slash_PP1_sbo_20_sbc__slash_PP1_sbo_20_sbc__cplx
   with k3 = 3.5e-18 litre second^-1
329. PP1_PSD_slash_PP1_minus_active_PSD_slash_PP1_sbo_21_sbc__1: AMPAR_memb_slash_A845_star__B831_star_845_star_ [geometry_sbo_1_sbc_] + PP1_PSD_slash_PP1_minus_active_PSD [geometry_sbo_1_sbc_] <=> PP1_PSD_slash_PP1_minus_active_PSD_slash_PP1_sbo_21_sbc__slash_PP1_sbo_21_sbc__cplx [geometry_sbo_1_sbc_]
   rate = k1 * AMPAR_memb_slash_A845_star__B831_star_845_star_ * PP1_PSD_slash_PP1_minus_active_PSD - k2 * PP1_PSD_slash_PP1_minus_active_PSD_slash_PP1_sbo_21_sbc__slash_PP1_sbo_21_sbc__cplx
   with k1 = 8.7498e-18 litre^2 10^-6 mole^-1 second^-1, k2 = 1.4e-17 litre second^-1
330. PP1_PSD_slash_PP1_minus_active_PSD_slash_PP1_sbo_21_sbc__2: PP1_PSD_slash_PP1_minus_active_PSD_slash_PP1_sbo_21_sbc__slash_PP1_sbo_21_sbc__cplx [geometry_sbo_1_sbc_] => AMPAR_memb_slash_A845_star__B845_star_ [geometry_sbo_1_sbc_] + PP1_PSD_slash_PP1_minus_active_PSD [geometry_sbo_1_sbc_]
   rate = k3 * PP1_PSD_slash_PP1_minus_active_PSD_slash_PP1_sbo_21_sbc__slash_PP1_sbo_21_sbc__cplx
   with k3 = 3.5e-18 litre second^-1
331. PP1_PSD_slash_PP1_minus_active_PSD_slash_PP1_sbo_22_sbc__1: AMPAR_memb_slash_A845_star__B831_star_ [geometry_sbo_1_sbc_] + PP1_PSD_slash_PP1_minus_active_PSD [geometry_sbo_1_sbc_] <=> PP1_PSD_slash_PP1_minus_active_PSD_slash_PP1_sbo_22_sbc__slash_PP1_sbo_22_sbc__cplx [geometry_sbo_1_sbc_]
   rate = k1 * AMPAR_memb_slash_A845_star__B831_star_ * PP1_PSD_slash_PP1_minus_active_PSD - k2 * PP1_PSD_slash_PP1_minus_active_PSD_slash_PP1_sbo_22_sbc__slash_PP1_sbo_22_sbc__cplx
   with k1 = 8.7498e-18 litre^2 10^-6 mole^-1 second^-1, k2 = 1.4e-17 litre second^-1
332. PP1_PSD_slash_PP1_minus_active_PSD_slash_PP1_sbo_22_sbc__2: PP1_PSD_slash_PP1_minus_active_PSD_slash_PP1_sbo_22_sbc__slash_PP1_sbo_22_sbc__cplx [geometry_sbo_1_sbc_] => AMPAR_memb_slash_A845_star__B [geometry_sbo_1_sbc_] + PP1_PSD_slash_PP1_minus_active_PSD [geometry_sbo_1_sbc_]
   rate = k3 * PP1_PSD_slash_PP1_minus_active_PSD_slash_PP1_sbo_22_sbc__slash_PP1_sbo_22_sbc__cplx
   with k3 = 3.5e-18 litre second^-1
333. PP1_PSD_slash_PP1_minus_active_PSD_slash_PP1_sbo_23_sbc__1: AMPAR_memb_slash_A_B831_star_ [geometry_sbo_1_sbc_] + PP1_PSD_slash_PP1_minus_active_PSD [geometry_sbo_1_sbc_] <=> PP1_PSD_slash_PP1_minus_active_PSD_slash_PP1_sbo_23_sbc__slash_PP1_sbo_23_sbc__cplx [geometry_sbo_1_sbc_]
   rate = k1 * AMPAR_memb_slash_A_B831_star_ * PP1_PSD_slash_PP1_minus_active_PSD - k2 * PP1_PSD_slash_PP1_minus_active_PSD_slash_PP1_sbo_23_sbc__slash_PP1_sbo_23_sbc__cplx
   with k1 = 8.7498e-18 litre^2 10^-6 mole^-1 second^-1, k2 = 1.4e-17 litre second^-1
334. PP1_PSD_slash_PP1_minus_active_PSD_slash_PP1_sbo_23_sbc__2: PP1_PSD_slash_PP1_minus_active_PSD_slash_PP1_sbo_23_sbc__slash_PP1_sbo_23_sbc__cplx [geometry_sbo_1_sbc_] => AMPAR_memb_slash_A_B [geometry_sbo_1_sbc_] + PP1_PSD_slash_PP1_minus_active_PSD [geometry_sbo_1_sbc_]
   rate = k3 * PP1_PSD_slash_PP1_minus_active_PSD_slash_PP1_sbo_23_sbc__slash_PP1_sbo_23_sbc__cplx
   with k3 = 3.5e-18 litre second^-1
335. PP1_PSD_slash_PP1_minus_active_PSD_slash_PP1_sbo_24_sbc__1: AMPAR_memb_slash_A835_star_845_star__B835_star_845_star_ [geometry_sbo_1_sbc_] + PP1_PSD_slash_PP1_minus_active_PSD [geometry_sbo_1_sbc_] <=> PP1_PSD_slash_PP1_minus_active_PSD_slash_PP1_sbo_24_sbc__slash_PP1_sbo_24_sbc__cplx [geometry_sbo_1_sbc_]
   rate = k1 * AMPAR_memb_slash_A835_star_845_star__B835_star_845_star_ * PP1_PSD_slash_PP1_minus_active_PSD - k2 * PP1_PSD_slash_PP1_minus_active_PSD_slash_PP1_sbo_24_sbc__slash_PP1_sbo_24_sbc__cplx
   with k1 = 8.7498e-18 litre^2 10^-6 mole^-1 second^-1, k2 = 1.4e-17 litre second^-1
336. PP1_PSD_slash_PP1_minus_active_PSD_slash_PP1_sbo_24_sbc__2: PP1_PSD_slash_PP1_minus_active_PSD_slash_PP1_sbo_24_sbc__slash_PP1_sbo_24_sbc__cplx [geometry_sbo_1_sbc_] => AMPAR_memb_slash_A845_star__B831_star_845_star_ [geometry_sbo_1_sbc_] + PP1_PSD_slash_PP1_minus_active_PSD [geometry_sbo_1_sbc_]
   rate = k3 * PP1_PSD_slash_PP1_minus_active_PSD_slash_PP1_sbo_24_sbc__slash_PP1_sbo_24_sbc__cplx
   with k3 = 3.5e-18 litre second^-1
337. PP1_PSD_slash_PP1_minus_active_PSD_slash_PP1_sbo_25_sbc__1: AMPAR_memb_slash_A831_star__B831_star_845_star_ [geometry_sbo_1_sbc_] + PP1_PSD_slash_PP1_minus_active_PSD [geometry_sbo_1_sbc_] <=> PP1_PSD_slash_PP1_minus_active_PSD_slash_PP1_sbo_25_sbc__slash_PP1_sbo_25_sbc__cplx [geometry_sbo_1_sbc_]
   rate = k1 * AMPAR_memb_slash_A831_star__B831_star_845_star_ * PP1_PSD_slash_PP1_minus_active_PSD - k2 * PP1_PSD_slash_PP1_minus_active_PSD_slash_PP1_sbo_25_sbc__slash_PP1_sbo_25_sbc__cplx
   with k1 = 8.7498e-18 litre^2 10^-6 mole^-1 second^-1, k2 = 1.4e-17 litre second^-1
338. PP1_PSD_slash_PP1_minus_active_PSD_slash_PP1_sbo_25_sbc__2: PP1_PSD_slash_PP1_minus_active_PSD_slash_PP1_sbo_25_sbc__slash_PP1_sbo_25_sbc__cplx [geometry_sbo_1_sbc_] => AMPAR_memb_slash_A_B831_star_845_star_ [geometry_sbo_1_sbc_] + PP1_PSD_slash_PP1_minus_active_PSD [geometry_sbo_1_sbc_]
   rate = k3 * PP1_PSD_slash_PP1_minus_active_PSD_slash_PP1_sbo_25_sbc__slash_PP1_sbo_25_sbc__cplx
   with k3 = 3.5e-18 litre second^-1
339. PP1_PSD_slash_PP1_minus_active_PSD_slash_PP1_sbo_26_sbc__1: AMPAR_memb_slash_A831_star_845_star__B831_star_ [geometry_sbo_1_sbc_] + PP1_PSD_slash_PP1_minus_active_PSD [geometry_sbo_1_sbc_] <=> PP1_PSD_slash_PP1_minus_active_PSD_slash_PP1_sbo_26_sbc__slash_PP1_sbo_26_sbc__cplx [geometry_sbo_1_sbc_]
   rate = k1 * AMPAR_memb_slash_A831_star_845_star__B831_star_ * PP1_PSD_slash_PP1_minus_active_PSD - k2 * PP1_PSD_slash_PP1_minus_active_PSD_slash_PP1_sbo_26_sbc__slash_PP1_sbo_26_sbc__cplx
   with k1 = 8.7498e-18 litre^2 10^-6 mole^-1 second^-1, k2 = 1.4e-17 litre second^-1
340. PP1_PSD_slash_PP1_minus_active_PSD_slash_PP1_sbo_26_sbc__2: PP1_PSD_slash_PP1_minus_active_PSD_slash_PP1_sbo_26_sbc__slash_PP1_sbo_26_sbc__cplx [geometry_sbo_1_sbc_] => AMPAR_memb_slash_A845_star__B831_star_ [geometry_sbo_1_sbc_] + PP1_PSD_slash_PP1_minus_active_PSD [geometry_sbo_1_sbc_]
   rate = k3 * PP1_PSD_slash_PP1_minus_active_PSD_slash_PP1_sbo_26_sbc__slash_PP1_sbo_26_sbc__cplx
   with k3 = 3.5e-18 litre second^-1
341. PP1_PSD_slash_PP1_minus_active_PSD_slash_PP1_sbo_27_sbc__1: AMPAR_memb_slash_A831_star__B831_star_ [geometry_sbo_1_sbc_] + PP1_PSD_slash_PP1_minus_active_PSD [geometry_sbo_1_sbc_] <=> PP1_PSD_slash_PP1_minus_active_PSD_slash_PP1_sbo_27_sbc__slash_PP1_sbo_27_sbc__cplx [geometry_sbo_1_sbc_]
   rate = k1 * AMPAR_memb_slash_A831_star__B831_star_ * PP1_PSD_slash_PP1_minus_active_PSD - k2 * PP1_PSD_slash_PP1_minus_active_PSD_slash_PP1_sbo_27_sbc__slash_PP1_sbo_27_sbc__cplx
   with k1 = 8.7498e-18 litre^2 10^-6 mole^-1 second^-1, k2 = 1.4e-17 litre second^-1
342. PP1_PSD_slash_PP1_minus_active_PSD_slash_PP1_sbo_27_sbc__2: PP1_PSD_slash_PP1_minus_active_PSD_slash_PP1_sbo_27_sbc__slash_PP1_sbo_27_sbc__cplx [geometry_sbo_1_sbc_] => AMPAR_memb_slash_A_B831_star_ [geometry_sbo_1_sbc_] + PP1_PSD_slash_PP1_minus_active_PSD [geometry_sbo_1_sbc_]
   rate = k3 * PP1_PSD_slash_PP1_minus_active_PSD_slash_PP1_sbo_27_sbc__slash_PP1_sbo_27_sbc__cplx
   with k3 = 3.5e-18 litre second^-1
343. PP1_PSD_slash_PP1_minus_active_PSD_slash_PP1_sbo_28_sbc__1: AMPAR_memb_slash_A835_star_845_star__B835_star_845_star_ [geometry_sbo_1_sbc_] + PP1_PSD_slash_PP1_minus_active_PSD [geometry_sbo_1_sbc_] <=> PP1_PSD_slash_PP1_minus_active_PSD_slash_PP1_sbo_28_sbc__slash_PP1_sbo_28_sbc__cplx [geometry_sbo_1_sbc_]
   rate = k1 * AMPAR_memb_slash_A835_star_845_star__B835_star_845_star_ * PP1_PSD_slash_PP1_minus_active_PSD - k2 * PP1_PSD_slash_PP1_minus_active_PSD_slash_PP1_sbo_28_sbc__slash_PP1_sbo_28_sbc__cplx
   with k1 = 8.7498e-18 litre^2 10^-6 mole^-1 second^-1, k2 = 1.4e-17 litre second^-1
344. PP1_PSD_slash_PP1_minus_active_PSD_slash_PP1_sbo_28_sbc__2: PP1_PSD_slash_PP1_minus_active_PSD_slash_PP1_sbo_28_sbc__slash_PP1_sbo_28_sbc__cplx [geometry_sbo_1_sbc_] => AMPAR_memb_slash_A831_star_845_star__B845_star_ [geometry_sbo_1_sbc_] + PP1_PSD_slash_PP1_minus_active_PSD [geometry_sbo_1_sbc_]
   rate = k3 * PP1_PSD_slash_PP1_minus_active_PSD_slash_PP1_sbo_28_sbc__slash_PP1_sbo_28_sbc__cplx
   with k3 = 3.5e-18 litre second^-1
345. PP1_PSD_slash_PP1_minus_active_PSD_slash_PP1_sbo_29_sbc__1: AMPAR_memb_slash_A831_star__B831_star_845_star_ [geometry_sbo_1_sbc_] + PP1_PSD_slash_PP1_minus_active_PSD [geometry_sbo_1_sbc_] <=> PP1_PSD_slash_PP1_minus_active_PSD_slash_PP1_sbo_29_sbc__slash_PP1_sbo_29_sbc__cplx [geometry_sbo_1_sbc_]
   rate = k1 * AMPAR_memb_slash_A831_star__B831_star_845_star_ * PP1_PSD_slash_PP1_minus_active_PSD - k2 * PP1_PSD_slash_PP1_minus_active_PSD_slash_PP1_sbo_29_sbc__slash_PP1_sbo_29_sbc__cplx
   with k1 = 8.7498e-18 litre^2 10^-6 mole^-1 second^-1, k2 = 1.4e-17 litre second^-1
346. PP1_PSD_slash_PP1_minus_active_PSD_slash_PP1_sbo_29_sbc__2: PP1_PSD_slash_PP1_minus_active_PSD_slash_PP1_sbo_29_sbc__slash_PP1_sbo_29_sbc__cplx [geometry_sbo_1_sbc_] => AMPAR_memb_slash_A831_star__B845_star_ [geometry_sbo_1_sbc_] + PP1_PSD_slash_PP1_minus_active_PSD [geometry_sbo_1_sbc_]
   rate = k3 * PP1_PSD_slash_PP1_minus_active_PSD_slash_PP1_sbo_29_sbc__slash_PP1_sbo_29_sbc__cplx
   with k3 = 3.5e-18 litre second^-1
347. PP1_PSD_slash_PP1_minus_active_PSD_slash_PP1_sbo_30_sbc__1: AMPAR_memb_slash_A831_star_845_star__B831_star_ [geometry_sbo_1_sbc_] + PP1_PSD_slash_PP1_minus_active_PSD [geometry_sbo_1_sbc_] <=> PP1_PSD_slash_PP1_minus_active_PSD_slash_PP1_sbo_30_sbc__slash_PP1_sbo_30_sbc__cplx [geometry_sbo_1_sbc_]
   rate = k1 * AMPAR_memb_slash_A831_star_845_star__B831_star_ * PP1_PSD_slash_PP1_minus_active_PSD - k2 * PP1_PSD_slash_PP1_minus_active_PSD_slash_PP1_sbo_30_sbc__slash_PP1_sbo_30_sbc__cplx
   with k1 = 8.7498e-18 litre^2 10^-6 mole^-1 second^-1, k2 = 1.4e-17 litre second^-1
348. PP1_PSD_slash_PP1_minus_active_PSD_slash_PP1_sbo_30_sbc__2: PP1_PSD_slash_PP1_minus_active_PSD_slash_PP1_sbo_30_sbc__slash_PP1_sbo_30_sbc__cplx [geometry_sbo_1_sbc_] => AMPAR_memb_slash_A831_star_845_star__B [geometry_sbo_1_sbc_] + PP1_PSD_slash_PP1_minus_active_PSD [geometry_sbo_1_sbc_]
   rate = k3 * PP1_PSD_slash_PP1_minus_active_PSD_slash_PP1_sbo_30_sbc__slash_PP1_sbo_30_sbc__cplx
   with k3 = 3.5e-18 litre second^-1
349. PP1_PSD_slash_PP1_minus_active_PSD_slash_PP1_sbo_31_sbc__1: AMPAR_memb_slash_A831_star__B831_star_ [geometry_sbo_1_sbc_] + PP1_PSD_slash_PP1_minus_active_PSD [geometry_sbo_1_sbc_] <=> PP1_PSD_slash_PP1_minus_active_PSD_slash_PP1_sbo_31_sbc__slash_PP1_sbo_31_sbc__cplx [geometry_sbo_1_sbc_]
   rate = k1 * AMPAR_memb_slash_A831_star__B831_star_ * PP1_PSD_slash_PP1_minus_active_PSD - k2 * PP1_PSD_slash_PP1_minus_active_PSD_slash_PP1_sbo_31_sbc__slash_PP1_sbo_31_sbc__cplx
   with k1 = 8.7498e-18 litre^2 10^-6 mole^-1 second^-1, k2 = 1.4e-17 litre second^-1
350. PP1_PSD_slash_PP1_minus_active_PSD_slash_PP1_sbo_31_sbc__2: PP1_PSD_slash_PP1_minus_active_PSD_slash_PP1_sbo_31_sbc__slash_PP1_sbo_31_sbc__cplx [geometry_sbo_1_sbc_] => AMPAR_memb_slash_A831_star__B [geometry_sbo_1_sbc_] + PP1_PSD_slash_PP1_minus_active_PSD [geometry_sbo_1_sbc_]
   rate = k3 * PP1_PSD_slash_PP1_minus_active_PSD_slash_PP1_sbo_31_sbc__slash_PP1_sbo_31_sbc__cplx
   with k3 = 3.5e-18 litre second^-1
351. PP1_PSD_slash_PP1_minus_active_PSD_slash_Deph_minus_thr305a_1: CaMKII_slash_CaMKII_minus_thr305_minus_PSD [geometry_sbo_1_sbc_] + PP1_PSD_slash_PP1_minus_active_PSD [geometry_sbo_1_sbc_] <=> PP1_PSD_slash_PP1_minus_active_PSD_slash_Deph_minus_thr305a_slash_Deph_minus_thr305a_cplx [geometry_sbo_1_sbc_]
   rate = k1 * CaMKII_slash_CaMKII_minus_thr305_minus_PSD * PP1_PSD_slash_PP1_minus_active_PSD - k2 * PP1_PSD_slash_PP1_minus_active_PSD_slash_Deph_minus_thr305a_slash_Deph_minus_thr305a_cplx
   with k1 = 2.45142e-17 litre^2 10^-6 mole^-1 second^-1, k2 = 1e-16 litre second^-1
352. PP1_PSD_slash_PP1_minus_active_PSD_slash_Deph_minus_thr305a_2: PP1_PSD_slash_PP1_minus_active_PSD_slash_Deph_minus_thr305a_slash_Deph_minus_thr305a_cplx [geometry_sbo_1_sbc_] => CaMKII_slash_CaMKII_minus_PSD [geometry_sbo_1_sbc_] + PP1_PSD_slash_PP1_minus_active_PSD [geometry_sbo_1_sbc_]
   rate = k3 * PP1_PSD_slash_PP1_minus_active_PSD_slash_Deph_minus_thr305a_slash_Deph_minus_thr305a_cplx
   with k3 = 2.5e-17 litre second^-1
353. PKC_minus_active_slash_PKC_minus_phosph_minus_neurogranin_1: CaM_slash_neurogranin [geometry] + PKC_minus_active [geometry] <=> PKC_minus_active_slash_PKC_minus_phosph_minus_neurogranin_slash_PKC_minus_phosph_minus_neurogranin_cplx [geometry]
   rate = k1 * CaM_slash_neurogranin * PKC_minus_active - k2 * PKC_minus_active_slash_PKC_minus_phosph_minus_neurogranin_slash_PKC_minus_phosph_minus_neurogranin_cplx
   with k1 = 9.18005e-18 litre^2 10^-6 mole^-1 second^-1, k2 = 2.106e-16 litre second^-1
   Rates from Huang et al ABB 305:2 570-580 1993
354. PKC_minus_active_slash_PKC_minus_phosph_minus_neurogranin_2: PKC_minus_active_slash_PKC_minus_phosph_minus_neurogranin_slash_PKC_minus_phosph_minus_neurogranin_cplx [geometry] => CaM_slash_neurogranin_star_ [geometry] + PKC_minus_active [geometry]
   rate = k3 * PKC_minus_active_slash_PKC_minus_phosph_minus_neurogranin_slash_PKC_minus_phosph_minus_neurogranin_cplx
   with k3 = 5.22e-17 litre second^-1
355. PKC_minus_active_slash_PKC_minus_phosph_minus_ng_minus_CaM_1: CaM_slash_neurogranin_minus_CaM [geometry] + PKC_minus_active [geometry] <=> PKC_minus_active_slash_PKC_minus_phosph_minus_ng_minus_CaM_slash_PKC_minus_phosph_minus_ng_minus_CaM_cplx [geometry]
   rate = k1 * CaM_slash_neurogranin_minus_CaM * PKC_minus_active - k2 * PKC_minus_active_slash_PKC_minus_phosph_minus_ng_minus_CaM_slash_PKC_minus_phosph_minus_ng_minus_CaM_cplx
   with k1 = 5.50784e-18 litre^2 10^-6 mole^-1 second^-1, k2 = 1.26e-16 litre second^-1
   Rates are 60% those of PKC-phosph-neurogranin. See Huang et al ABB 305:2 570-580 1993
356. PKC_minus_active_slash_PKC_minus_phosph_minus_ng_minus_CaM_2: PKC_minus_active_slash_PKC_minus_phosph_minus_ng_minus_CaM_slash_PKC_minus_phosph_minus_ng_minus_CaM_cplx [geometry] => CaM_slash_CaM [geometry] + CaM_slash_neurogranin_star_ [geometry] + PKC_minus_active [geometry]
   rate = k3 * PKC_minus_active_slash_PKC_minus_phosph_minus_ng_minus_CaM_slash_PKC_minus_phosph_minus_ng_minus_CaM_cplx
   with k3 = 3.15e-17 litre second^-1
357. PKC_minus_active_slash_phosph_minus_AC2_1: AC_slash_AC2 [geometry] + PKC_minus_active [geometry] <=> PKC_minus_active_slash_phosph_minus_AC2_slash_phosph_minus_AC2_cplx [geometry]
   rate = k1 * AC_slash_AC2 * PKC_minus_active - k2 * PKC_minus_active_slash_phosph_minus_AC2_slash_phosph_minus_AC2_cplx
   with k1 = 5.39995e-17 litre^2 10^-6 mole^-1 second^-1, k2 = 1.44e-15 litre second^-1
   Phorbol esters have little effect on AC1 or on the Gs-stimulation of AC2. So in this model we are only dealing with the increase in basal activation of AC2 induced by PKC k1 = 1.66e-6 k2 = 16 k3 =4
358. PKC_minus_active_slash_phosph_minus_AC2_2: PKC_minus_active_slash_phosph_minus_AC2_slash_phosph_minus_AC2_cplx [geometry] => AC_slash_AC2_star_ [geometry] + PKC_minus_active [geometry]
   rate = k3 * PKC_minus_active_slash_phosph_minus_AC2_slash_phosph_minus_AC2_cplx
   with k3 = 3.6e-16 litre second^-1
359. PKC_minus_active_slash_PKC_minus_phosph_minus_neurogranin_PSD_1: CaM_slash_neurogranin_PSD [geometry_sbo_1_sbc_] + PKC_minus_active [geometry] <=> PKC_minus_active_slash_PKC_minus_phosph_minus_neurogranin_PSD_slash_PKC_minus_phosph_minus_neurogranin_PSD_cplx [geometry]
   rate = k1 * CaM_slash_neurogranin_PSD * PKC_minus_active - k2 * PKC_minus_active_slash_PKC_minus_phosph_minus_neurogranin_PSD_slash_PKC_minus_phosph_minus_neurogranin_PSD_cplx
   with k1 = 1.02001e-18 litre^2 10^-6 mole^-1 second^-1, k2 = 2.106e-16 litre second^-1
   Rates from Huang et al ABB 305:2 570-580 1993
360. PKC_minus_active_slash_PKC_minus_phosph_minus_neurogranin_PSD_2: PKC_minus_active_slash_PKC_minus_phosph_minus_neurogranin_PSD_slash_PKC_minus_phosph_minus_neurogranin_PSD_cplx [geometry] => CaM_slash_neurogranin_star__PSD [geometry_sbo_1_sbc_] + PKC_minus_active [geometry]
   rate = k3 * PKC_minus_active_slash_PKC_minus_phosph_minus_neurogranin_PSD_slash_PKC_minus_phosph_minus_neurogranin_PSD_cplx
   with k3 = 5.22e-17 litre second^-1
361. PKC_minus_active_slash_PKC_minus_phosph_minus_ng_minus_CaM_PSD_1: CaM_slash_neurogranin_minus_CaM_PSD [geometry_sbo_1_sbc_] + PKC_minus_active [geometry] <=> PKC_minus_active_slash_PKC_minus_phosph_minus_ng_minus_CaM_PSD_slash_PKC_minus_phosph_minus_ng_minus_CaM_PSD_cplx [geometry]
   rate = k1 * CaM_slash_neurogranin_minus_CaM_PSD * PKC_minus_active - k2 * PKC_minus_active_slash_PKC_minus_phosph_minus_ng_minus_CaM_PSD_slash_PKC_minus_phosph_minus_ng_minus_CaM_PSD_cplx
   with k1 = 6.11982e-19 litre^2 10^-6 mole^-1 second^-1, k2 = 1.26e-16 litre second^-1
   Rates are 60% those of PKC-phosph-neurogranin. See Huang et al ABB 305:2 570-580 1993
362. PKC_minus_active_slash_PKC_minus_phosph_minus_ng_minus_CaM_PSD_2: PKC_minus_active_slash_PKC_minus_phosph_minus_ng_minus_CaM_PSD_slash_PKC_minus_phosph_minus_ng_minus_CaM_PSD_cplx [geometry] => CaM_slash_CaM_minus_PSD [geometry_sbo_1_sbc_] + CaM_slash_neurogranin_star__PSD [geometry_sbo_1_sbc_] + PKC_minus_active [geometry]
   rate = k3 * PKC_minus_active_slash_PKC_minus_phosph_minus_ng_minus_CaM_PSD_slash_PKC_minus_phosph_minus_ng_minus_CaM_PSD_cplx
   with k3 = 3.15e-17 litre second^-1

Rules and equations
- CaMKII_slash_tot_CaM_CaMKII = CaMKII_slash_CaMKII_minus_CaM + CaMKII_slash_CaMKII_minus_thr286_star__minus_CaM
- CaMKII_slash_tot_autonomous_CaMKII = CaMKII_slash_CaMKII_minus_thr286 + CaMKII_slash_CaMKII_star__star__star_ + CaMKII_slash_basal_CaMKII_cyt
- CaMKII_slash_tot_CaMKII_cyt = CaMKII_slash_CaMKII_minus_CaM + CaMKII_slash_CaMKII_minus_thr286_star__minus_CaM + CaMKII_slash_CaMKII_minus_thr286 + CaMKII_slash_CaMKII_star__star__star_ + CaMKII_slash_CaMK_minus_thr305 + CaMKII_slash_CaMKII + CaMKII_slash_basal_CaMKII_cyt
- CaMKII_slash_act_CaMKII_cyt = CaMKII_slash_tot_CaM_CaMKII + CaMKII_slash_tot_autonomous_CaMKII
- CaMKII_slash_tot_minus_auto_minus_PSD = CaMKII_slash_CaMKII_minus_thr286_minus_PSD + CaMKII_slash_CaMKII_star__star__star__minus_PSD + CaMKII_slash_basal_CaMKII_PSD
- CaMKII_slash_actCaMKII_minus_PSD = CaMKII_slash_CaMKII_minus_thr286_minus_CaM_minus_PSD + CaMKII_slash_CaMKII_minus_CaM_minus_PSD + CaMKII_slash_tot_minus_auto_minus_PSD
- CaMKII_slash_tot_CaMKII_PSD = CaMKII_slash_actCaMKII_minus_PSD + CaMKII_slash_CaMKII_minus_PSD + CaMKII_slash_CaMKII_minus_thr305_minus_PSD
- CaMKII_slash_tot_minus_CaM_minus_CaMKII_minus_PSD = CaMKII_slash_CaMKII_minus_thr286_minus_CaM_minus_PSD + CaMKII_slash_CaMKII_minus_CaM_minus_PSD
- CaMKII_slash_286P_minus_PSD = CaMKII_slash_CaMKII_minus_thr286_minus_CaM_minus_PSD + CaMKII_slash_CaMKII_minus_thr286_minus_PSD
- AMPAR_slash_I_845 = AMPAR_slash_A831_star__B831_star_ + AMPAR_slash_A_B831_star_ + AMPAR_slash_A831_star__B + AMPAR_slash_A_B
- AMPAR_slash_I_845_minus_P = AMPAR_slash_A831_star_845_star__B831_star_ + AMPAR_slash_A845_star__B831_star_ + AMPAR_slash_A831_star_845_star__B + AMPAR_slash_A845_star__B + AMPAR_slash_A831_star__B831_star_845_star_ + AMPAR_slash_A_B831_star_845_star_ + AMPAR_slash_A831_star__B845_star_ + AMPAR_slash_A_B845_star_
- AMPAR_slash_I_845_PP = AMPAR_slash_A835_star_845_star__B835_star_845_star_ + AMPAR_slash_A845_star__B831_star_845_star_ + AMPAR_slash_A831_star_845_star__B845_star_ + AMPAR_slash_A845_star__B845_star_
- AMPAR_slash_tot_I_GluR12 = AMPAR_slash_I_845 + AMPAR_slash_I_845_minus_P + AMPAR_slash_I_845_PP
- AMPAR_slash_total_Int = AMPAR_slash_tot_I_GluR12 + AMPAR_slash_GluR23_I
- AMPAR_memb_slash_Ser845_minus_PP = AMPAR_memb_slash_A845_star__B845_star_ + AMPAR_memb_slash_A831_star_845_star__B845_star_ + AMPAR_memb_slash_A845_star__B831_star_845_star_ + AMPAR_memb_slash_A835_star_845_star__B835_star_845_star_
- AMPAR_memb_slash_Ser845_minus_P = AMPAR_memb_slash_A845_star__B + AMPAR_memb_slash_A831_star_845_star__B + AMPAR_memb_slash_A845_star__B831_star_ + AMPAR_memb_slash_A831_star_845_star__B831_star_ + AMPAR_memb_slash_A_B845_star_ + AMPAR_memb_slash_A831_star__B845_star_ + AMPAR_memb_slash_A_B831_star_845_star_ + AMPAR_memb_slash_A831_star__B831_star_845_star_
- AMPAR_memb_slash_Ser845 = AMPAR_memb_slash_A_B + AMPAR_memb_slash_A831_star__B + AMPAR_memb_slash_A_B831_star_ + AMPAR_memb_slash_A831_star__B831_star_
- AMPAR_memb_slash_tot_mem_GluR12 = AMPAR_memb_slash_Ser845 + AMPAR_memb_slash_Ser845_minus_P + AMPAR_memb_slash_Ser845_minus_PP
- AMPAR_memb_slash_total_mem = AMPAR_memb_slash_GluR23_M + AMPAR_memb_slash_tot_mem_GluR12
- AMPAR_memb_slash_Ser831 = AMPAR_memb_slash_A845_star__B845_star_ + AMPAR_memb_slash_A_B845_star_ + AMPAR_memb_slash_A845_star__B + AMPAR_memb_slash_A_B
- AMPAR_memb_slash_Ser831_minus_P = AMPAR_memb_slash_A831_star_845_star__B845_star_ + AMPAR_memb_slash_A845_star__B831_star_845_star_ + AMPAR_memb_slash_A831_star__B845_star_ + AMPAR_memb_slash_A_B831_star_845_star_ + AMPAR_memb_slash_A831_star_845_star__B + AMPAR_memb_slash_A845_star__B831_star_ + AMPAR_memb_slash_A831_star__B + AMPAR_memb_slash_A_B831_star_
- AMPAR_memb_slash_Ser831_minus_PP = AMPAR_memb_slash_A835_star_845_star__B835_star_845_star_ + AMPAR_memb_slash_A831_star__B831_star_845_star_ + AMPAR_memb_slash_A831_star_845_star__B831_star_ + AMPAR_memb_slash_A831_star__B831_star_